Type: protein
Organism: Homo sapiens

Targets:
[this protein] up-regulates the activity of MAPK14 (indirect). PMID 21152872
[this protein] up-regulates the activity of MAP2K3 by phosphorylation. PMID 9305639
[this protein] up-regulates the activity of MAP2K4 by phosphorylation. PMID 9841871
[this protein] up-regulates the activity of MAP2K6 by phosphorylation. PMID 9305639, PMID 9841871
[this protein] up-regulates the activity of [this protein] by phosphorylation at Thr1494. PMID 17242196

Regulator: MAP3K4
Identifier: Q9Y6R4
Protein name: Mitogen-activated protein kinase kinase kinase 4